Relations between molecules in a Homo sapiens pathway from HumanCyc.
Pathway Commons derived these pairs by rule from the database's reactions. Any PMIDs belong to those reactions, and may not test the pair.

- Each of fenpropimorph, 2,6-dimethyl-4-tridecylmorpholine affects LBR [PMID 9630650, 12618959].
- NSDHL catalyses a step that precedes the step catalysed by HSD17B7 [PMID 4401584, 10710235, 11969204, 12829805, 14506130].
- 3-dehydro-4alpha-methylzymosterol is consumed under control of HSD17B7 [PMID 12829805].
- Each of 4alpha-carboxyzymosterol(1-), 4beta-methylzymosterol-4alpha-carboxylate is consumed under control of NSDHL [PMID 10710235].
- 4,4-dimethyl-5alpha-cholesta-8,14,24-trien-3beta-ol is consumed under control of LBR [PMID 9630650, 9878250, 12618959, 16784888]; TM7SF2 [PMID 12618959, 16784888].
- zymosterol intermediate 2 is consumed under control of HSD17B7 [PMID 11969204, 12829805].
- 3-dehydro-4alpha-methylzymosterol is used to produce 4alpha-methylzymosterol.
- 4alpha-carboxyzymosterol(1-) is used to produce zymosterol intermediate 2.
- lanosterol is used to produce formate [PMID 2007571, 3771545, 7946524, 8619637, 10405341, 11969204 and 1 more]; 4,4-dimethyl-5alpha-cholesta-8,14,24-trien-3beta-ol [PMID 2007571, 3771545, 7946524, 8619637, 10405341, 11111101 and 2 more].
- 4,4-dimethyl-5alpha-cholesta-8,14,24-trien-3beta-ol is used to produce 14-demethyllanosterol [PMID 7946524, 9878250, 11969204, 12618959, 16784888].
- 14-demethyllanosterol is used to produce 4beta-methylzymosterol-4alpha-carboxylate.
- 4alpha-methylzymosterol is used to produce 4alpha-carboxyzymosterol(1-).
- zymosterol intermediate 2 is used to produce zymosterol [PMID 11969204, 12829805].
- 4beta-methylzymosterol-4alpha-carboxylate is used to produce 3-dehydro-4alpha-methylzymosterol.
- HSD17B7 controls production of zymosterol [PMID 11969204, 12829805]; 4alpha-methylzymosterol [PMID 12829805].
- LBR controls production of 14-demethyllanosterol [PMID 9630650, 9878250, 12618959, 16784888].
- NSDHL controls production of 3-dehydro-4alpha-methylzymosterol [PMID 10710235]; zymosterol intermediate 2 [PMID 4401584, 10710235, 14506130].
- TM7SF2 controls production of 14-demethyllanosterol [PMID 12618959, 16784888].

Genes (4): HSD17B7, LBR, NSDHL, TM7SF2
Small molecules (12): 14-demethyllanosterol; 2,6-dimethyl-4-tridecylmorpholine; 3-dehydro-4alpha-methylzymosterol; 4,4-dimethyl-5alpha-cholesta-8,14,24-trien-3beta-ol; 4alpha-carboxyzymosterol(1-); 4alpha-methylzymosterol; 4beta-methylzymosterol-4alpha-carboxylate; fenpropimorph; formate; lanosterol; zymosterol; zymosterol intermediate 2

Pathway: zymosterol biosynthesis